MNXR100658: Hydroxymethylbilane synthase

Reaction: hydroxymethylbilane (MNXM547) + 4 NH4(+) (MNXM729302) = 4 porphobilinogen (MNXM554) + H2O (WATER)
Mass and charge balanced.
EC numbers: 2.5.1.61 (hydroxymethylbilane synthase); 4.3.1.8 (Transferred entry: 2.5.1.61)

The same reaction in each source database:
- BiGG HMBS (Hydroxymethylbilane synthase): Hydroxymethylbilane + 4 Ammonium = H2O H2O + 4 Porphobilinogen
- BiGG HMBS_1 (Hydroxymethylbilane synthase): 4 H+ + Hydroxymethylbilane + 4 Ammonia = H2O H2O + 4 Porphobilinogen
- BiGG PPBNGD (Porphobilinogen deaminase): Hydroxymethylbilane + 4 Ammonium = H2O H2O + 4 Porphobilinogen
- KEGG R00084 (porphobilinogen:(4-[2-carboxyethyl]-3-[carboxymethyl]pyrrol-2-yl)methyltransferase (hydrolysing); porphobilinogen ammonia-lyase (polymerizing)): 4 Porphobilinogen + H2O <=> Hydroxymethylbilane + 4 Ammonia
- MetaCyc OHMETHYLBILANESYN-RXN: 4 porphobilinogen + H2O => preuroporphyrinogen + 4 ammonium
- Rhea 13185: 4 porphobilinogen + H2O = hydroxymethylbilane + 4 NH4(+)
- SABIO-RK 669: H2O + 4 Porphobilinogen = 4 NH3 + Hydroxymethylbilane
- ModelSEED rxn00060 (porphobilinogen:(4-[2-carboxyethyl]-3-[carboxymethyl]pyrrol-2-yl)methyltransferase (hydrolysing); (4-[2-carboxyethyl]-3-[carboxymethyl]pyrrol-2-yl)methyltransferase (hydrolysing); HMB-synthase; Porphobilinogen ammonia-lyase (polymerizing); Porphobilinogen deaminase; R00084; hydroxymethylbilane synthase; hydroxymethylbilanesynthase; porphobilinogen ammonia-lyase (polymerizing); porphobilinogen deaminase; pre-uroporphyrinogen synthase; uroporphyrinogen I synthase; uroporphyrinogen I synthetase; uroporphyrinogen synthase; uroporphyrinogen synthetase): H2O + 4 Porphobilinogen = 4 NH3 + Hydroxymethylbilane
- ModelSEED rxn20490 (uroporphyrinogen I synthetase; (4-[2-carboxyethyl]-3-[carboxymethyl]pyrrol-2-yl)methyltransferase (hydrolysing); HMB-synthase; OHMETHYLBILANESYN-RXN.d; Porphobilinogen ammonia-lyase (polymerizing); Porphobilinogen deaminase; hydroxymethylbilane synthase; hydroxymethylbilanesynthase; porphobilinogen ammonia-lyase (polymerizing); porphobilinogen deaminase; porphobilinogen:(4-[2-carboxyethyl]-3-[carboxymethyl]pyrrol-2-yl)methyltransferase (hydrolysing); pre-uroporphyrinogen synthase; uroporphyrinogen I synthase; uroporphyrinogen synthase; uroporphyrinogen synthetase): H2O + 4 Porphobilinogen = 4 NH3 + Hydroxymethylbilane
- ModelSEED rxn30032 (hydroxymethylbilane synthase; (4-[2-carboxyethyl]-3-[carboxymethyl]pyrrol-2-yl)methyltransferase (hydrolysing); HMB-synthase; HMBS; Porphobilinogen ammonia-lyase (polymerizing); Porphobilinogen deaminase; hydroxymethylbilanesynthase; porphobilinogen ammonia-lyase (polymerizing); porphobilinogen deaminase; porphobilinogen:(4-[2-carboxyethyl]-3-[carboxymethyl]pyrrol-2-yl)methyltransferase (hydrolysing); pre-uroporphyrinogen synthase; uroporphyrinogen I synthase; uroporphyrinogen I synthetase; uroporphyrinogen synthase; uroporphyrinogen synthetase): H2O + 4 Porphobilinogen = 4 NH3 + Hydroxymethylbilane
- ModelSEED rxn30743 (OHMETHYLBILANESYN-RXN; (4-[2-carboxyethyl]-3-[carboxymethyl]pyrrol-2-yl)methyltransferase (hydrolysing); HMB-synthase; Porphobilinogen ammonia-lyase (polymerizing); Porphobilinogen deaminase; hydroxymethylbilane synthase; hydroxymethylbilanesynthase; porphobilinogen ammonia-lyase (polymerizing); porphobilinogen deaminase; porphobilinogen:(4-[2-carboxyethyl]-3-[carboxymethyl]pyrrol-2-yl)methyltransferase (hydrolysing); pre-uroporphyrinogen synthase; reac_536; uroporphyrinogen I synthase; uroporphyrinogen I synthetase; uroporphyrinogen synthase; uroporphyrinogen synthetase): H2O + 4 Porphobilinogen = 4 NH3 + Hydroxymethylbilane
- ModelSEED rxn35409 (porphobilinogen deaminase; (4-[2-carboxyethyl]-3-[carboxymethyl]pyrrol-2-yl)methyltransferase (hydrolysing); HMB-synthase; Porphobilinogen ammonia-lyase (polymerizing); Porphobilinogen deaminase; R_PPBNGD; hydroxymethylbilane synthase; hydroxymethylbilanesynthase; porphobilinogen ammonia-lyase (polymerizing); porphobilinogen:(4-[2-carboxyethyl]-3-[carboxymethyl]pyrrol-2-yl)methyltransferase (hydrolysing); pre-uroporphyrinogen synthase; uroporphyrinogen I synthase; uroporphyrinogen I synthetase; uroporphyrinogen synthase; uroporphyrinogen synthetase): H2O + 4 Porphobilinogen = 4 NH3 + Hydroxymethylbilane
- VMH HMBS: Water + 4 Porphobilinogen => 4 Ammonium + Hydroxymethylbilane
